# phenylpropanoylacetyl-CoA synthase
EC 2.3.1.218
Class: Transferases > Acyltransferases > Transferring groups other than aminoacyl groups
Systematic name: phenylpropanoyl-CoA:malonyl-CoA phenylpropanoyl-transferase (decarboxylating)
Also called: phenylpropanoyl-diketide-CoA synthase; DCS

Reaction
* (1) feruloyl-CoA + malonyl-CoA = feruloylacetyl-CoA + CO2 + CoA
* (2) 4-coumaroyl-CoA + malonyl-CoA = (4-coumaroyl)acetyl-CoA + CO2 + CoA

Reactions in KEGG
* Feruloyl-CoA + Malonyl-CoA <=> Feruloyl-diketide-CoA + CoA + CO2 (R08806)
* p-Coumaroyl-CoA + Malonyl-CoA <=> p-Coumaroyl-diketide-CoA + CoA + CO2 (R08805)

Substrates
* feruloyl-CoA; malonyl-CoA; 4-coumaroyl-CoA

Products
* feruloylacetyl-CoA; CO2; CoA; (4-coumaroyl)acetyl-CoA

Pathways
* Stilbenoid, diarylheptanoid and gingerol biosynthesis (map00945)
* Biosynthesis of secondary metabolites (map01110)

Comment
* The enzyme has been characterized from the plant Curcuma longa (turmeric). It prefers feruloyl-CoA, and has no activity with cinnamoyl-CoA.

Orthologs
* phenylpropanoylacetyl-CoA synthase (DCS, K13233)

History
* EC 2.3.1.218 created 2013

References
* Katsuyama Y et al. Curcuminoid biosynthesis by two type III polyketide synthases in the herb Curcuma longa. J Biol Chem 284:11160-70 (2009) PMID:19258320
